Cross-Talks Between Macro- and Micronutrient Uptake and Signaling in Plants
Cross-Talks Between Macro- and Micronutrient Uptake and Signaling in Plants. Xiaoning Fan, et al. Front Plant Sci. 2021;12:663477. PMC8555580, F4

Schematic representation of Pi and Fe homeostasis interactions in plants. The phosphate (Pi) deficiency promotes the iron (Fe) accumulation (A); conversely, Fe deficiency induces the high Pi in plants at the physiological level (B). For the molecular bases of the Pi-Fe cross-talk, the PHR1, PHL1, PHO1;1, PHO1; H1, FER1, STOP1, and MPK6 act as potential integrators of Pi and Fe nutrient signals in plants. (A) Under Pi deficiency, the PHR1 and PHL1 function as the core transcription factors controlling the expression of Pi transporters PHT1 and PHO1 via the PHR1-miR399-PHO2-signaling pathway. Moreover, PHR1 and PHL1 act as the positive regulators of the transcription of Fe transporters FER1, NAS3, and YLS8 responsible for Fe homeostasis in plants. On the other hand, Pi deficiency also induces the STOP1-modulated signaling to promote Fe accumulation in roots. However, under Fe sufficiency, as a key cis-acting element of plant iron homeostasis, IDRS (iron-dependent regulatory sequence, which is bound by unknown factor X) is responsible for the upregulation of ferritin genes FER2, FER3, and FER4, whereas the central regulator FIT is inactivated to inhibit the expression of FRO2 and IRT1. (B) By contrast, Fe deficiency activates the interacting bHLH IVc (bHLH34/104/105/115) and bHLH121 complex to positively regulate the expression of bHLH Ib (bHLH38/39/100/101) and FIT. The bHLH Ib and FIT interact with each other to induce the expression of Fe uptake-related genes FRO2 and IRT1 as well as PHO1 Pi transporter genes PHO1; H1, and PHO1;1 for Pi homeostasis. However, the dynamics in Pi also elicits the MAPK-mediated Pi sensing, signaling, and responses in plants, while Fe deficiency reduces the MAPK6 activity to repress the PHT1 family genes downstream of the WRKY75 transcription factor, indicating the role of MPK6 in the coordination of the responses to Pi and Fe nutrients in Pi uptake and homeostasis. The arrows and flat-ended lines indicate the positive and negative influences, respectively. The confirmed influences are presented with solid lines, whereas non-confirmed influences are shown with dashed lines.
